Mir489 (MGI:MGI:3619425)
GO-CAM causal activity model. Organism: Mus musculus.

Annotated activities:
- Mir489 acts causally upstream of or within cell quiescence [PMID 22358842]
- Mir489 acts causally upstream of or within cellular response to leukemia inhibitory factor [PMID 20439489]
- Mir489 acts causally upstream of or within miRNA-mediated post-transcriptional gene silencing [PMID 22358842]
- Mir489 acts causally upstream of or within myoblast differentiation involved in skeletal muscle regeneration [PMID 22358842]
- Mir489 acts causally upstream of or within negative regulation of gene expression (input Dek) [PMID 22358842]